MNXR196639: reaction in the MetaNetX namespace

Reaction: 3,5-dihydroxybenzaldehyde + 4-hydroxybenzaldehyde = trans-resveratrol + O2
Mass and charge balanced.
Compounds:
- 3,5-dihydroxybenzaldehyde (MNXM36109; chebi:50204), C7H6O3, charge 0, SMILES O=CC1=CC(O)=CC(O)=C1
- 4-hydroxybenzaldehyde (MNXM577; chebi:17597), C7H6O2, charge 0, SMILES O=CC1=CC=C(O)C=C1
- trans-resveratrol (MNXM727883; chebi:45713), C14H12O3, charge 0, SMILES OC1=CC=C(/C=C/C2=CC(O)=CC(O)=C2)C=C1
- O2 (MNXM735438; chebi:15379), O2, charge 0, SMILES O=O
EC numbers: 1.13.11

The same reaction in each source database:
- MetaCyc RXN-11899: trans-resveratrol + dioxygen => 3,5-dihydroxybenzaldehyde + 4-hydroxybenzaldehyde
- Rhea 73735: trans-resveratrol + O2 = 3,5-dihydroxybenzaldehyde + 4-hydroxybenzaldehyde
